Nicotinyl Alcohol
Rattus norvegicus, Comparative Toxicogenomics Database, MeSH D009540

Interactions in context:
- [AKR1B8 protein co-treated with NADP] affects the oxidation of Nicotinyl Alcohol (PMID 18845131)
